An enzyme class
Reactions measured:
- 2 H+ + Menaquinone <-> Menaquinol
- 2 H+ + Phylloquinone <-> Phylloquinol
- NADH + H+ + Ubiquinone-10 <-> NAD+ + Ubiquinol
- H+ + NADPH + Ubiquinone-10 <-> NADP+ + Ubiquinol

EC 1.6.5, With a quinone or similar compound as acceptor (SABIO-RK enzyme)
Class: Oxidoreductases > Acting on NADH or NADPH > With a quinone or similar compound as acceptor